MNXR159333: 2-lysophosphatidylcholine O-acyl transferase (18:0/20:4(8Z,11Z,14Z,17Z))

Reaction: 1-18:0-2-lysophosphatidylcholine + (8Z,11Z,14Z,17Z)-eicosatetraenoyl-CoA = Phosphatidylcholine(18:0/20:4(8Z,11Z,14Z,17Z)) + CoA
Not balanced or not checked.
Compounds:
- 1-18:0-2-lysophosphatidylcholine (MNXM1091651; biggM:1agpc180)
- (8Z,11Z,14Z,17Z)-eicosatetraenoyl-CoA (MNXM1092947; biggM:eicos8111417coa)
- Phosphatidylcholine(18:0/20:4(8Z,11Z,14Z,17Z)) (MNXM1093756; biggM:pc180203n3)
- CoA (MNXM727276; chebi:57287), C21H32N7O16P3S, charge -4, SMILES CC(C)(COP(=O)([O-])OP(=O)([O-])OC[C@H]1O[C@@H](N2C=NC3=C2N=CN=C3N)[C@H](O)[C@@H]1OP(=O)([O-])[O-])[C@@H](O)C(=O)NCCC(=O)NCCS

The same reaction in each source database:
- BiGG LPCAT_STC_ETA_sn2_c (2-lysophosphatidylcholine O-acyl transferase (18:0/20:4(8Z,11Z,14Z,17Z))): Coenzyme A + Phosphatidylcholine(18:0/20:4(8Z,11Z,14Z,17Z)) = 1-18:0-2-lysophosphatidylcholine + (8Z,11Z,14Z,17Z)-eicosatetraenoyl-CoA
